MNXR176811: RXN-4342.c

Reaction: 6-endo-Hydroxycineole + H2O = 1,8-cineole + O2
Not balanced or not checked.
Compounds:
- 6-endo-Hydroxycineole (MNXM733590; seedM:cpd01984), C10H18O2, charge 0, SMILES CC12CCC(C(O)C1)C(C)(C)O2
- H2O (WATER; mnx:WATER), H2O, charge 0, SMILES [H]O[H]
- 1,8-cineole (MNXM734504; chebi:27961), C10H18O, charge 0, SMILES CC1(C)O[C@]2(C)CC[C@H]1CC2
- O2 (MNXM735438; chebi:15379), O2, charge 0, SMILES O=O

The same reaction in each source database:
- ModelSEED rxn23932 (RXN-4342.c): O2 + 2 H+ + 1,8-Cineol = H2O + 6-endo-Hydroxycineole
